adenosine 5'-O-(3-thiotriphosphate)
Homo sapiens, Comparative Toxicogenomics Database, MeSH C022571

Interactions in context:
- [adenosine 5'-O-(3-thiotriphosphate) binds to and results in increased activity of P2RY11 protein] which results in increased expression of CXCL8 protein (PMID 19815812)
- adenosine 5'-O-(3-thiotriphosphate) binds to and results in increased activity of P2RY11 protein (PMID 19815812)
- adenosine 5'-O-(3-thiotriphosphate) inhibits the reaction [Prostaglandin D2 binds to PTGDR protein] (PMID 9579725)
